A compound

Properties:
* Formula: C14H14O2
* Exact mass: 214.0994
* Mol weight: 214.26

Classification:
* Lipids > PK  Polyketides > PK13 Aromatic polyketides > PK1309 Diphenyl ethers, biphenyls, dibenzyls and stilbenes
* Phytochemical compounds > Shikimate / acetate-malonate pathway derived compounds > Stilbenoids > Bibenzyls
* Dietary phytochemicals [br08012.html] > Other phytochemicals

This compound is Lunularin.
KEGG compound C10269
Also called: 3,4'-Ethylenebisphenol

Cross-references:
* CAS: 37116-80-6
* PubChem: 12455
* LIPIDMAPS: LMPK13090039
* KNApSAcK: C00002889
* NIKKAJI: J418.990F
